EC 2.1.1.406: sterol 4-C-methyltransferase

Class: Transferases (EC 2.-.-.-) > Transferring one-carbon groups (EC 2.1.-.-) > Methyltransferases (EC 2.1.1.-)
Reaction catalysed:
- 5alpha-cholest-7-en-3-one + S-adenosyl-L-methionine = 4alpha-methyl-5alpha-cholest-7-en-3-one + S-adenosyl-L-homocysteine + H(+)
Rhea reactions: 5alpha-cholest-7-en-3-one + S-adenosyl-L-methionine = 4alpha-methyl-5alpha-cholest-7-en-3-one + S-adenosyl-L-homocysteine + H(+) (RHEA:35483)
Comments:
- The enzyme occurs in larvae of Caenorhabditis elegans.
- The reaction mechanism of C4-methyl sterol formation is a two-step process of bound 3-oxo sterol undergoing active site isomerization to the 4-enol intermediate that is methylated by SAM in a stereoselective manner to yield the equatorial 4alpha-methyl group, followed by rearrangement of the enol back to the 3-oxo form.
- The enzyme converts lathosterone to lophenol. Other substrates are cholest-4-en-3-one, cholest-5-en-3-one, and cholestanone.
